Cidofovir
organism not stated, Comparative Toxicogenomics Database, MeSH D000077404

Effects on cell and tissue processes:
- Cidofovir results in decreased viral life cycle (PMID 21128666)
